Curated chemical-gene interactions, Comparative Toxicogenomics Database
Organism: organism not stated

The compound results in increased activity of protein:
- GAS6 (PMID 19126665)
- NR1I2 (PMID 15876748)

Compound: Vitamin K (MeSH D014812)
